Hematovascular cell specification enabled by arnt Drer
GO-CAM causal activity model. Organism: Danio rerio.
Gene products: arnt

Activities:
1. activity of arnt [PMID 37039097]
   is causally upstream of or within hematopoietic progenitor cell differentiation [PMID 37039097]